Organism: Homo sapiens
Source: CORUM
Cell line: HeLa cells
Purification: molecular sieving
Reference: PMID 12871976

Subunits (2):
- ATF4 (activating transcription factor 4): Cyclic AMP-dependent transcription factor ATF-4
- CREB1 (cAMP responsive element binding protein 1): Cyclic AMP-responsive element-binding protein 1

Complex: ATF4-CREB1 complex
Functions: regulation of DNA-templated transcription
